Pathway figure: Canonical Wnt Signaling Pathway
Paper: 1,25-DIHYDROXYVITAMIN D3 INDUCES EXPRESSION OF THE WNT SIGNALING CO-REGULATOR LRP5 VIA REGULATORY ELEMENTS LOCATED SIGNIFICANTLY DOWNSTREAM OF THE GENE’S TRANSCRIPTIONAL START SITE. Jackie A. Fretz, et al. J Steroid Biochem Mol Biol. ;103(3-5):440-445. PMC1868540, F1
Automatic matches of the figure's words to Homo sapiens gene names (unchecked): LRP5, CTNNB1, APC

Caption: Canonical Wnt Signaling Pathway. A, Binding of Wnt to Frizzled and LRP5 results in stabilization of β-catenin and consequently activation of TCF/LEF-responsive gene transcription. B, Inhibition of Wnt signaling occurs when LRP5 is shunted away through interactions with antagonistic cytokines.
